Category: 3.6.1
Organism: Homo sapiens
Source: Almen2009, classes

Members (9):
CANT1, DOLPP1, ENTPD1, ENTPD2, ENTPD3, ENTPD4, ENTPD6, ENTPD7, ENTPD8